Curated chemical-gene interactions, Comparative Toxicogenomics Database
Organism: organism not stated

The compound results in increased activity of protein:
- GRM7 (PMID 19940105)

Compound: N,N'-dibenzhydrylethane-1,2-diamine dihydrochloride (MeSH C507346)
